MNXR205499: reaction in the MetaNetX namespace

Reaction: (2E,11Z)-octadecadienoyl-CoA + FADH2 + 2 H(+) = FAD + (11E)-octadecenoyl-CoA
Mass and charge balanced.

The same reaction in each source database:
- VMH HMR_3244: Flavin adenine dinucleotide oxidized + vaccenyl coenzyme A => Flavin adenine dinucleotide reduced + Trans,Cis-Octadeca-2,11-Dienoyl Coenzyme A
